Roles and signaling pathways of let-7 in hypoxia- and neural stem/progenitor cells (NSPCs)-induced angiogenesis
Let-7 in Cardiovascular Diseases, Heart Development and Cardiovascular Differentiation from Stem Cells. Mei-Hua Bao, et al. Int J Mol Sci. 2013 Nov;14(11):23086-23102. PMC3856107, F3

Roles and signaling pathways of let-7 in hypoxia- and neural stem/progenitor cells (NSPCs)-induced angiogenesis. Hypoxia treatment on endothelial cells (ECs) induced angiogenesis through hypoxia-inducible factor 1α (HIF1α)/let-7s/(AGO1)/VEGF signaling pathway. In ECs co-incubated with NSPCs, pro-angiogenic factors released by the NSPCs induced angiogenesis through SMAD2 (SMAD3), and p53/IGF-1R/p-mTOR signaling pathways.

Candidate Homo sapiens genes, from OCR of the figure and alias matching: AGO1, SMAD2, SMAD3
Candidate Mus musculus genes, from OCR of the figure and alias matching: Ago1, Smad2, Smad3
